Pathway figure: The regulation of Hippo and Notch by Lgl
Paper: Regulation of Notch signaling and endocytosis by the Lgl neoplastic tumor suppressor. Marta Portela, et al. Cell Cycle. 2015 May 15;14(10):1496-1506. PMC4613855, F1

Caption: Model for the regulation of Hippo and Notch by Lgl. In epithelial cells, Lgl/aPKC regulate the Hippo pathway by promoting the correct localization of Hpo/Rassf, therefore allowing the phosphorylation of Yki and preventing its translocation into the nucleus and the activation of Hippo pathway targets, dIAP1 and CycE. Lgl also regulates the ligand-dependent activation of Notch, in an aPKC-independent manner. In ligand-dependent Notch activation, the ligand (Delta) binds to the extracellular domain (N-ecd), it is cleaved by S2 protease and the Delta/Necd complex is internalized in the signal sending cell. S2 cleaved Notch (N-ext) is endocytosed and cleaved by γ-secretase (S3) in early endosomes (EE), or in early-multivesicular body (early-MVBs), releasing the active cytoplasmic N-icd fragment, which translocates into the nucleus, thereby inducing transcription of target genes, such as Enhancer of split complex (E(spl)-C). Unprocessed Notch can traffic through to the late endosome (LE)/lysosome where it undergoes proteasomal degradation. Extrapolating from our data, we propose that Lgl plays a role in controlling the activity of Notch by regulating its trafficking from the EE, early-MVB, to MVB-LE stage. Lgl also directly or indirectly limits the acidification process of the endosomes, thereby attenuating Notch signaling by preventing its cleavage by γ-secretase.
